Possible Homo sapiens genes, matched automatically to the figure's text: ADI1

Caption: The KEGG metabolic pathway map for arginine biosynthesis (map00220), where rectangles and circles represent enzymes and chemical compounds (substrates and products), respectively. Enzymes are identified by functional orthologs called KOs, although EC numbers and gene names are displayed. The KEGG pathway module is a functional unit in the metabolic pathway defined by a set of KOs. Two modules M00028 (upper) and M00763 (lower) are shown by pink‐colored rectangles
Paper: Toward understanding the origin and evolution of cellular organisms. Minoru Kanehisa. Protein Sci. 2019 Nov;28(11):1947-1951. PMC6798127, Figure 1
Pathway figure: KEGG metabolic pathway map for arginine biosynthesis (map00220), where rectangles and circles represent enzymes and chemical compounds (substrates and products), respectively
